Relations of Homo sapiens CTSL in Comparative Toxicogenomics Database, through Pathway Commons (part 3 of 3)
Gene-to-gene relations here were derived automatically, often by joining two papers through a shared chemical. They need not mean that one gene acts on the other.

CTSL changes the state of RECQL [PMID 23968587, 32406909]; RELA [PMID 20199942, 22387281, 23968587]; RELB [PMID 18418899, 23968587]; RELCH [PMID 23968587, 32406909]; RELN [PMID 23968587, 32406909]; REPS2 [PMID 23968587, 32406909]; RERE [PMID 23968587, 32406909]; RESF1 [PMID 23968587, 32406909]; REV3L [PMID 23968587, 32406909]; REXO2 [PMID 23968587, 32406909]; RFC5 [PMID 23968587, 32406909]; RFWD3 [PMID 23968587, 32406909]; RFX7 [PMID 23968587, 32406909]; RGL1 [PMID 23968587, 32406909]; RGS20 [PMID 23968587, 32406909]; RGS5 [PMID 23968587, 32406909]; RHBDD1 [PMID 23968587, 32406909]; RHBDL1 [PMID 23968587, 32406909]; RHEB [PMID 23968587, 32406909]; RHOA [PMID 23968587, 32406909]; RHOB [PMID 23968587, 32406909]; RHOG [PMID 23968587, 32406909]; RICTOR [PMID 23968587, 32406909]; RIDA [PMID 23968587, 32406909]; RIF1 [PMID 23968587, 32406909].
CTSL changes the state of RLF [PMID 23968587, 32406909]; RMRP [PMID 23968587, 32406909]; RNASEH2A [PMID 23968587, 32406909]; RNF111 [PMID 23968587, 32406909]; RNF14 [PMID 23968587, 32406909]; RNF141 [PMID 23968587, 32406909]; RNF144A [PMID 23968587, 32406909]; RNF144B [PMID 23968587, 32406909]; RNF149 [PMID 23968587, 32406909]; RNF181 [PMID 23968587, 32406909]; RNF19A [PMID 23968587, 32406909]; RNF19B [PMID 23968587, 32406909]; RNF213 [PMID 23968587, 32406909]; RNF7 [PMID 23968587, 32406909]; RNGTT [PMID 23968587, 32406909]; ROBO4 [PMID 23968587, 32406909]; ROCK2 [PMID 23968587, 32406909]; ROMO1 [PMID 23968587, 32406909]; RORB [PMID 23968587, 32406909]; RP2 [PMID 23968587, 32406909]; RPA2 [PMID 23968587, 32406909]; RPF2 [PMID 23968587, 32406909]; RPL10 [PMID 23968587, 32406909]; RPL10A [PMID 23968587, 32406909]; RPL11 [PMID 23968587, 32406909].
CTSL changes the state of RPL12 [PMID 23968587, 32406909]; RPL13 [PMID 23968587, 32406909]; RPL13AP5 [PMID 23968587, 32406909]; RPL14 [PMID 23968587, 32406909]; RPL15 [PMID 23968587, 32406909]; RPL17 [PMID 23968587, 32406909]; RPL18 [PMID 23968587, 32406909]; RPL18A [PMID 23968587, 32406909]; RPL19 [PMID 23968587, 32406909]; RPL22 [PMID 23968587, 32406909]; RPL22L1 [PMID 23968587, 32406909]; RPL23 [PMID 23968587, 32406909]; RPL23A [PMID 23968587, 32406909]; RPL24 [PMID 23968587, 32406909]; RPL26 [PMID 23968587, 32406909]; RPL26L1 [PMID 23968587, 32406909]; RPL27 [PMID 23968587, 32406909]; RPL27A [PMID 23968587, 32406909]; RPL28 [PMID 23968587, 32406909]; RPL29 [PMID 23968587, 32406909]; RPL30 [PMID 23968587, 32406909]; RPL31 [PMID 23968587, 32406909]; RPL32 [PMID 23968587, 32406909]; RPL34 [PMID 23968587, 32406909]; RPL35 [PMID 23968587, 32406909].
CTSL changes the state of RPL35A [PMID 23968587, 32406909]; RPL36 [PMID 23968587, 32406909]; RPL36A [PMID 23968587, 32406909]; RPL36AL [PMID 23968587, 32406909]; RPL37 [PMID 23968587, 32406909]; RPL37A [PMID 23968587, 32406909]; RPL38 [PMID 23968587, 32406909]; RPL39 [PMID 23968587, 32406909]; RPL39L [PMID 23968587, 32406909]; RPL4 [PMID 23968587, 32406909]; RPL41 [PMID 23968587, 32406909]; RPL5 [PMID 23968587, 32406909]; RPL6 [PMID 23968587, 32406909]; RPL7 [PMID 23968587, 32406909]; RPL7A [PMID 23968587, 32406909]; RPL8 [PMID 23968587, 32406909]; RPL9 [PMID 23968587, 32406909]; RPL9P7 [PMID 23968587, 32406909]; RPL9P8 [PMID 23968587, 32406909]; RPLP0 [PMID 23968587, 32406909]; RPLP1 [PMID 23968587, 32406909]; RPLP2 [PMID 23968587, 32406909]; RPPH1 [PMID 23968587, 32406909]; RPS10 [PMID 23968587, 32406909]; RPS11 [PMID 23968587, 32406909].
CTSL changes the state of RPS12 [PMID 23968587, 32406909]; RPS13 [PMID 23968587, 32406909]; RPS14 [PMID 23968587, 32406909]; RPS15 [PMID 23968587, 32406909]; RPS15A [PMID 23968587, 32406909]; RPS16 [PMID 23968587, 32406909]; RPS18 [PMID 23968587, 32406909]; RPS19 [PMID 23968587, 32406909]; RPS19BP1 [PMID 23968587, 32406909]; RPS2 [PMID 23968587, 32406909]; RPS20 [PMID 23968587, 32406909]; RPS21 [PMID 23968587, 32406909]; RPS23 [PMID 23968587, 32406909]; RPS24 [PMID 23968587, 32406909]; RPS25 [PMID 23968587, 32406909]; RPS26 [PMID 23968587, 32406909]; RPS27 [PMID 23968587, 32406909]; RPS27A [PMID 23968587, 32406909]; RPS27L [PMID 23968587, 32406909]; RPS28 [PMID 23968587, 32406909]; RPS29 [PMID 23968587, 32406909]; RPS3 [PMID 23968587, 32406909]; RPS3A [PMID 23968587, 32406909]; RPS4X [PMID 23968587, 32406909]; RPS5 [PMID 23968587, 32406909].
CTSL changes the state of RPS6 [PMID 23968587, 32406909]; RPS6KA3 [PMID 23968587, 32406909]; RPS6KC1 [PMID 23968587, 32406909]; RPS7 [PMID 23968587, 32406909]; RPS8 [PMID 23968587, 32406909]; RPS9 [PMID 23968587, 32406909]; RPSA [PMID 23968587, 32406909]; RPSA2 [PMID 23968587, 32406909]; RRAS2 [PMID 23968587, 32406909]; RRBP1 [PMID 23968587, 32406909]; RREB1 [PMID 23968587, 32406909]; RRM1 [PMID 23968587, 32406909]; RRM2B [PMID 23968587, 32406909]; RRN3 [PMID 23968587, 32406909]; RRP15 [PMID 23968587, 32406909]; RSL24D1 [PMID 23968587, 32406909]; RTCB [PMID 23968587, 32406909]; RTF2 [PMID 23968587, 32406909]; RTN3 [PMID 23968587, 32406909]; RTN4 [PMID 23968587, 32406909]; RTN4IP1 [PMID 23968587, 32406909]; RTP4 [PMID 23968587, 32406909]; RTRAF [PMID 23968587, 32406909]; RUVBL1 [PMID 23968587, 32406909]; RUVBL2 [PMID 23968587, 32406909].
CTSL changes the state of RWDD2B [PMID 23968587, 32406909]; S100A10 [PMID 23968587, 32406909]; S100A11 [PMID 23968587, 32406909]; S100A6 [PMID 23968587, 32406909]; S100P [PMID 23968587, 32406909]; SAC3D1 [PMID 23968587, 32406909]; SACM1L [PMID 23968587, 32406909]; SAMD9 [PMID 23968587, 32406909]; SAP18 [PMID 23968587, 32406909]; SAP30 [PMID 23968587, 32406909]; SAPCD2 [PMID 23968587, 32406909]; SAR1A [PMID 23968587, 32406909]; SART3 [PMID 23968587, 32406909]; SASH1 [PMID 23968587, 32406909]; SASS6 [PMID 23968587, 32406909]; SATB2 [PMID 23968587, 32406909]; SBDSP1 [PMID 23968587, 32406909]; SBNO2 [PMID 23968587, 32406909]; SCAI [PMID 23968587, 32406909]; SCAND1 [PMID 23968587, 32406909]; SCN8A [PMID 23968587, 32406909]; SCRIB [PMID 23968587, 32406909]; SCRN1 [PMID 23968587, 32406909]; SCYL1 [PMID 23968587, 32406909]; SDCBP [PMID 23968587, 32406909].
CTSL changes the state of SDF2L1 [PMID 23968587, 32406909]; SDHAF3 [PMID 23968587, 32406909]; SDHAP1 [PMID 23968587, 32406909]; SDHD [PMID 23968587, 32406909]; SEC11A [PMID 23968587, 32406909]; SEC13 [PMID 23968587, 32406909]; SEC23A [PMID 23968587, 32406909]; SEC23B [PMID 23968587, 32406909]; SEC24B [PMID 23968587, 32406909]; SEC24D [PMID 23968587, 32406909]; SEC31A [PMID 23968587, 32406909]; SEC61G [PMID 23968587, 32406909]; SEC62 [PMID 23968587, 32406909]; SECISBP2L [PMID 23968587, 32406909]; SEL1L [PMID 23968587, 32406909]; SEL1L3 [PMID 23968587, 32406909]; SELENOF [PMID 23968587, 32406909]; SELENOK [PMID 23968587, 32406909]; SEMA3C [PMID 23968587, 32406909]; SEMA3D [PMID 23968587, 32406909]; SEPTIN10 [PMID 23968587, 32406909]; SERBP1 [PMID 23968587, 32406909]; SERTAD1 [PMID 23968587, 32406909]; SERTAD2 [PMID 23968587, 32406909]; SERTAD3 [PMID 23968587, 32406909].
CTSL changes the state of SESN2 [PMID 23968587, 32406909]; SETD2 [PMID 23968587, 32406909]; SF3B1 [PMID 23968587, 32406909]; SF3B3 [PMID 23968587, 32406909]; SF3B5 [PMID 23968587, 32406909]; SF3B6 [PMID 23968587, 32406909]; SFXN1 [PMID 23968587, 32406909]; SH3BGRL3 [PMID 23968587, 32406909]; SH3D19 [PMID 23968587, 32406909]; SH3D21 [PMID 23968587, 32406909]; SH3GL3 [PMID 23968587, 32406909]; SH3KBP1 [PMID 23968587, 32406909]; SHC1 [PMID 14674888, 23968587]; SHCBP1 [PMID 23968587, 32406909]; SHISAL1 [PMID 23968587, 32406909]; SHMT2 [PMID 23968587, 32406909]; SHPK [PMID 23968587, 32406909]; SHROOM2 [PMID 23968587, 32406909]; SHTN1 [PMID 23968587, 32406909]; SIGMAR1 [PMID 23968587, 32406909]; SINHCAF [PMID 23968587, 32406909]; SIPA1L1 [PMID 23968587, 32406909]; SIRPB1 [PMID 23968587, 32406909]; SIRT1 [PMID 23968587, 25281835, 32406909]; SIVA1 [PMID 23968587, 32406909].
CTSL changes the state of SIX1 [PMID 23968587, 32406909]; SIX4 [PMID 23968587, 32406909]; SKA1 [PMID 23968587, 32406909]; SKA2 [PMID 23968587, 32406909]; SKIC3 [PMID 23968587, 32406909]; SKP1 [PMID 23968587, 32406909]; SLC12A6 [PMID 23968587, 32406909]; SLC16A3 [PMID 23968587, 32406909]; SLC23A2 [PMID 23968587, 32406909]; SLC25A11 [PMID 23968587, 32406909]; SLC25A16 [PMID 23968587, 32406909]; SLC25A17 [PMID 23968587, 32406909]; SLC25A3 [PMID 23968587, 32406909]; SLC25A4 [PMID 23968587, 32406909]; SLC25A5 [PMID 23968587, 32406909]; SLC2A11 [PMID 23968587, 32406909]; SLC2A14 [PMID 23968587, 32406909]; SLC30A1 [PMID 23968587, 32406909]; SLC30A6 [PMID 23968587, 32406909]; SLC30A9 [PMID 23968587, 32406909]; SLC35A3 [PMID 23968587, 32406909]; SLC35A5 [PMID 23968587, 32406909]; SLC38A2 [PMID 23968587, 32406909]; SLC39A10 [PMID 23968587, 32406909]; SLC39A11 [PMID 23968587, 32406909].
CTSL changes the state of SLC39A14 [PMID 23968587, 32406909]; SLC4A7 [PMID 23968587, 32406909]; SLC7A1 [PMID 23968587, 32406909]; SLC7A11 [PMID 23968587, 32406909]; SLIRP [PMID 23968587, 32406909]; SLK [PMID 23968587, 32406909]; SMARCA5 [PMID 23968587, 32406909]; SMARCAD1 [PMID 23968587, 32406909]; SMARCC2 [PMID 23968587, 32406909]; SMC1A [PMID 23968587, 32406909]; SMC5 [PMID 23968587, 32406909]; SMCHD1 [PMID 23968587, 32406909]; SMDT1 [PMID 23968587, 32406909]; SMG1 [PMID 23968587, 32406909]; SMG1P3 [PMID 23968587, 32406909]; SMG7 [PMID 23968587, 32406909]; SMIM12 [PMID 23968587, 32406909]; SMIM15 [PMID 23968587, 32406909]; SMIM22 [PMID 23968587, 32406909]; SMIM26 [PMID 23968587, 32406909]; SMIM30 [PMID 23968587, 32406909]; SMIM7 [PMID 23968587, 32406909]; SMN1; SMN2; SMURF2 [PMID 23968587, 32406909].
CTSL changes the state of SNAI1 [PMID 23968587, 32406909]; SNAPC4 [PMID 23968587, 32406909]; SNCB [PMID 23968587, 32406909]; SNF8 [PMID 23968587, 32406909]; SNHG1 [PMID 23968587, 32406909]; SNHG12 [PMID 23968587, 32406909]; SNHG17 [PMID 23968587, 32406909]; SNHG29 [PMID 23968587, 32406909]; SNHG32 [PMID 23968587, 32406909]; SNHG5 [PMID 23968587, 32406909]; SNHG6 [PMID 23968587, 32406909]; SNHG8 [PMID 23968587, 32406909]; SNRK [PMID 23968587, 32406909]; SNRNP48 [PMID 23968587, 32406909]; SNRNP70 [PMID 23968587, 32406909]; SNRPA [PMID 23968587, 32406909]; SNRPA1 [PMID 23968587, 32406909]; SNRPB [PMID 23968587, 32406909]; SNRPB2 [PMID 23968587, 32406909]; SNRPC [PMID 23968587, 32406909]; SNRPD1 [PMID 23968587, 32406909]; SNRPD2 [PMID 23968587, 32406909]; SNRPD3 [PMID 23968587, 32406909]; SNRPE [PMID 23968587, 32406909]; SNRPF [PMID 23968587, 32406909].
CTSL changes the state of SNRPG [PMID 23968587, 32406909]; SNU13 [PMID 23968587, 32406909]; SNX13 [PMID 23968587, 32406909]; SNX2 [PMID 23968587, 32406909]; SNX24 [PMID 23968587, 32406909]; SNX3 [PMID 23968587, 32406909]; SNX7 [PMID 23968587, 32406909]; SNX9 [PMID 23968587, 32406909]; SOCS5 [PMID 23968587, 32406909]; SOD1 [PMID 23968587, 32406909]; SOD2 [PMID 23968587, 32406909]; SORL1 [PMID 23968587, 32406909]; SOS1 [PMID 23968587, 32406909]; SOS2 [PMID 23968587, 32406909]; SOX5 [PMID 23968587, 32406909]; SP4 [PMID 23968587, 32406909]; SPAG4 [PMID 23968587, 32406909]; SPAG5 [PMID 23968587, 32406909]; SPAG9 [PMID 23968587, 32406909]; SPAST [PMID 23968587, 32406909]; SPC25 [PMID 23968587, 32406909]; SPECC1 [PMID 23968587, 32406909]; SPECC1L [PMID 23968587, 32406909]; SPEN [PMID 23968587, 32406909]; SPIDR [PMID 23968587, 32406909].
CTSL changes the state of SPIN1 [PMID 23968587, 32406909]; SPIN3 [PMID 23968587, 32406909]; SPIRE1 [PMID 23968587, 32406909]; SPMIP4 [PMID 23968587, 32406909]; SPOP [PMID 23968587, 32406909]; SPOPL [PMID 23968587, 32406909]; SPR [PMID 23968587, 32406909]; SPTAN1 [PMID 23968587, 32406909]; SPTBN1 [PMID 23968587, 32406909]; SPTLC1 [PMID 23968587, 32406909]; SPTLC2 [PMID 23968587, 32406909]; SQOR [PMID 23968587, 32406909]; SRBD1 [PMID 23968587, 32406909]; SRCAP [PMID 23968587, 32406909]; SRCIN1 [PMID 23968587, 32406909]; SRFBP1 [PMID 23968587, 32406909]; SRGAP1 [PMID 23968587, 32406909]; SRGAP2 [PMID 23968587, 32406909]; SRGAP2B [PMID 23968587, 32406909]; SRGAP3 [PMID 23968587, 32406909]; SRGN [PMID 23968587, 32406909]; SRI [PMID 23968587, 32406909]; SRP14 [PMID 23968587, 32406909]; SRP9 [PMID 23968587, 32406909]; SRPK1 [PMID 23968587, 32406909].
CTSL changes the state of SRSF1 [PMID 23968587, 32406909]; SRSF3 [PMID 23968587, 32406909]; SRSF7 [PMID 23968587, 32406909]; SRSF9 [PMID 23968587, 32406909]; SRXN1 [PMID 23968587, 32406909]; SSBP1 [PMID 23968587, 32406909]; SSH1 [PMID 23968587, 32406909]; SSR3 [PMID 23968587, 32406909]; SSR4 [PMID 23968587, 32406909]; ST3GAL3 [PMID 23968587, 32406909]; ST8SIA4 [PMID 23968587, 32406909]; STAG2 [PMID 23968587, 32406909]; STAM [PMID 23968587, 32406909]; STAM-DT [PMID 23968587, 32406909]; STAMBP [PMID 23968587, 32406909]; STARD3NL [PMID 23968587, 32406909]; STARD9 [PMID 23968587, 32406909]; STAU1 [PMID 23968587, 32406909]; STIL [PMID 23968587, 32406909]; STK10 [PMID 23968587, 32406909]; STK3 [PMID 23968587, 32406909]; STK32B [PMID 23968587, 32406909]; STK38L [PMID 23968587, 32406909]; STK4-DT [PMID 23968587, 32406909]; STMN1 [PMID 23968587, 32406909].
CTSL changes the state of STOML2 [PMID 23968587, 32406909]; STRN [PMID 23968587, 32406909]; STRN3 [PMID 23968587, 32406909]; STS [PMID 23968587, 32406909]; STT3A [PMID 23968587, 32406909]; STXBP1 [PMID 23968587, 32406909]; STXBP3 [PMID 23968587, 32406909]; STYXL1 [PMID 23968587, 32406909]; SUB1 [PMID 23968587, 32406909]; SUCLG1 [PMID 23968587, 32406909]; SUCLG2 [PMID 23968587, 32406909]; SUGT1 [PMID 23968587, 32406909]; SUMF2 [PMID 23968587, 32406909]; SUMO1 [PMID 23968587, 32406909]; SUMO2 [PMID 23968587, 32406909]; SUN1 [PMID 23968587, 32406909]; SUPT16H [PMID 23968587, 32406909]; SUPT4H1 [PMID 23968587, 32406909]; SURF2 [PMID 23968587, 32406909]; SVIL [PMID 23968587, 32406909]; SWI5 [PMID 23968587, 32406909]; SYAP1 [PMID 23968587, 32406909]; SYNE1 [PMID 23968587, 32406909]; SYNGR2 [PMID 23968587, 32406909]; SYNJ1 [PMID 23968587, 32406909].
CTSL changes the state of SYNM [PMID 23968587, 32406909]; SYT1 [PMID 23968587, 32406909]; SYTL4 [PMID 23968587, 32406909]; SZT2 [PMID 23968587, 32406909]; TACC1 [PMID 23968587, 32406909]; TAF1A [PMID 23968587, 32406909]; TAF1B [PMID 23968587, 32406909]; TAF2 [PMID 23968587, 32406909]; TAF4B [PMID 23968587, 32406909]; TAF8 [PMID 23968587, 32406909]; TAF9B [PMID 23968587, 32406909]; TAGLN2 [PMID 23968587, 32406909]; TALDO1 [PMID 23968587, 32406909]; TANC2 [PMID 23968587, 32406909]; TAOK1 [PMID 23968587, 32406909]; TARDBP [PMID 23968587, 29109149]; TASOR2 [PMID 23968587, 32406909]; TASP1 [PMID 23968587, 32406909]; TATDN1 [PMID 23968587, 32406909]; TATDN3 [PMID 23968587, 32406909]; TBC1D23 [PMID 23968587, 32406909]; TBC1D5 [PMID 23968587, 32406909]; TBC1D8B [PMID 23968587, 32406909]; TBCA [PMID 23968587, 32406909]; TBCB [PMID 23968587, 32406909].
CTSL changes the state of TBCE [PMID 23968587, 32406909]; TBL1XR1 [PMID 23968587, 32406909]; TBPL1 [PMID 23968587, 32406909]; TCEA1 [PMID 23968587, 32406909]; TCF12 [PMID 23968587, 32406909]; TCF7L1 [PMID 23968587, 32406909]; TCHP [PMID 23968587, 32406909]; TCP11L2 [PMID 23968587, 32406909]; TEAD1 [PMID 23968587, 32406909]; TEAD4 [PMID 23968587, 32406909]; TENM3 [PMID 23968587, 32406909]; TEP1 [PMID 23968587, 32406909]; TET2 [PMID 23968587, 32406909]; TEX2 [PMID 23968587, 32406909]; TFAP2C [PMID 23968587, 32406909]; TGFA [PMID 23968587]; TGFBRAP1 [PMID 23968587, 32406909]; TGIF1 [PMID 23968587, 32406909]; THNSL1 [PMID 23968587, 32406909]; THOC3 [PMID 23968587, 32406909]; THOC7 [PMID 23968587, 32406909]; THUMPD2 [PMID 23968587, 32406909]; TIA1 [PMID 23968587, 32406909]; TIAL1 [PMID 23968587, 29109149]; TIAM1 [PMID 23968587, 32406909].
CTSL changes the state of TIGAR [PMID 23968587, 32406909]; TIGD2 [PMID 23968587, 32406909]; TIMELESS [PMID 23968587, 32406909]; TIMM17A [PMID 23968587, 24315374]; TIMM21 [PMID 23968587, 32406909]; TIMM23 [PMID 23968587, 24315374]; TIMMDC1 [PMID 23968587, 32406909]; TIPIN [PMID 23968587, 32406909]; TIPRL [PMID 23968587, 32406909]; TJP1 [PMID 23968587, 32406909]; TKT [PMID 23968587, 32406909]; TLK1 [PMID 23968587, 32406909]; TMA16 [PMID 23968587, 32406909]; TMA7 [PMID 23968587, 32406909]; TMBIM4 [PMID 23968587, 32406909]; TMCC3 [PMID 23968587, 32406909]; TMED2 [PMID 23968587, 32406909]; TMEM106C [PMID 23968587, 32406909]; TMEM116 [PMID 23968587, 32406909]; TMEM119 [PMID 23968587, 32406909]; TMEM126B [PMID 23968587, 32406909]; TMEM144 [PMID 23968587, 32406909]; TMEM147 [PMID 23968587, 32406909]; TMEM14A [PMID 23968587, 32406909]; TMEM14C [PMID 23968587, 32406909].
CTSL changes the state of TMEM161A [PMID 23968587, 32406909]; TMEM18 [PMID 23968587, 32406909]; TMEM187 [PMID 23968587, 32406909]; TMEM208 [PMID 23968587, 32406909]; TMEM216 [PMID 23968587, 32406909]; TMEM218 [PMID 23968587, 32406909]; TMEM219 [PMID 23968587, 32406909]; TMEM237 [PMID 23968587, 32406909]; TMEM256 [PMID 23968587, 32406909]; TMEM258 [PMID 23968587, 32406909]; TMEM262 [PMID 23968587, 32406909]; TMEM38B [PMID 23968587, 32406909]; TMEM39B [PMID 23968587, 32406909]; TMEM65 [PMID 23968587, 32406909]; TMEM70 [PMID 23968587, 32406909]; TMF1 [PMID 23968587, 32406909]; TMSB10 [PMID 23968587, 32406909]; TMX3 [PMID 23968587, 32406909]; TNC [PMID 23968587, 32406909]; TNFAIP3 [PMID 23968587, 32406909]; TNFAIP8L1 [PMID 23968587, 32406909]; TNFSF10 [PMID 23968587, 32406909]; TNKS [PMID 23968587, 32406909]; TNKS2 [PMID 23968587, 32406909]; TNPO1 [PMID 23968587, 32406909].
CTSL changes the state of TNPO3 [PMID 23968587, 32406909]; TNRC18 [PMID 23968587, 32406909]; TNRC6A [PMID 23968587, 32406909]; TNS4 [PMID 23968587, 32406909]; TOMM22 [PMID 23968587, 32406909]; TOMM5 [PMID 23968587, 32406909]; TOMM6 [PMID 23968587, 32406909]; TOMM7 [PMID 23968587, 32406909]; TONSL [PMID 23968587, 32406909]; TOP2A [PMID 23968587, 32406909]; TOP2B [PMID 23968587, 32406909]; TOR1AIP1 [PMID 23968587, 32406909]; TP53 [PMID 20199942, 22366412, 23968587, 25281835, 30177839, 33097607]; TP53BP2 [PMID 23968587, 32406909]; TPCN1 [PMID 23968587, 32406909]; TPD52 [PMID 23968587, 32406909]; TPI1 [PMID 23968587, 32406909]; TPK1 [PMID 23968587, 32406909]; TPM3 [PMID 23968587, 32406909]; TPM4 [PMID 23968587, 32406909]; TPP2 [PMID 23968587, 32406909]; TPRKB [PMID 23968587, 32406909]; TPT1 [PMID 23968587, 32406909]; TPX2 [PMID 23968587, 32406909]; TRANK1 [PMID 23968587, 32406909].
CTSL changes the state of TRAPPC10 [PMID 23968587, 32406909]; TRAPPC2L [PMID 23968587, 32406909]; TRAPPC5 [PMID 23968587, 32406909]; TRAPPC8 [PMID 23968587, 32406909]; TRHDE [PMID 23968587, 32406909]; TRIM25 [PMID 23968587, 32406909]; TRIM28 [PMID 23968587, 32406909]; TRIM38 [PMID 23968587, 32406909]; TRIM5 [PMID 23968587, 32406909]; TRIM67 [PMID 23968587, 32406909]; TRIM69 [PMID 23968587, 32406909]; TRIM9 [PMID 23968587, 32406909]; TRIO [PMID 23968587, 32406909]; TRIP11 [PMID 23968587, 32406909]; TRIP12 [PMID 23968587, 32406909]; TRMT112 [PMID 23968587, 32406909]; TRPS1 [PMID 23968587, 32406909]; TRRAP [PMID 23968587, 32406909]; TRUB1 [PMID 23968587, 32406909]; TSG101 [PMID 23968587, 32406909]; TSPO [PMID 23968587, 32406909]; TSR2 [PMID 23968587, 32406909]; TTC1 [PMID 23968587, 32406909]; TTC23 [PMID 23968587, 32406909]; TTC28 [PMID 23968587, 32406909].
CTSL changes the state of TTC33 [PMID 23968587, 32406909]; TTLL5 [PMID 23968587, 32406909]; TUBA1B [PMID 23968587, 32406909]; TUBA1C [PMID 23968587, 32406909]; TUBA3C [PMID 23968587, 32406909]; TUBB [PMID 23968587, 32406909]; TUBB4A [PMID 23968587, 32406909]; TUBB4B [PMID 23968587, 32406909]; TUBGCP3 [PMID 23968587, 32406909]; TUSC2 [PMID 23968587, 32406909]; TXLNB [PMID 23968587, 32406909]; TXN [PMID 23968587, 32406909]; TXNDC9 [PMID 23968587, 32406909]; TXNL1 [PMID 19349280, 23968587]; TXNL4A [PMID 23968587, 32406909]; TXNRD1 [PMID 23968587, 32406909]; TYSND1 [PMID 23968587, 32406909]; TYW1 [PMID 23968587, 32406909]; UACA [PMID 23968587, 32406909]; UBA2 [PMID 23968587, 32406909]; UBA52 [PMID 23968587, 32406909]; UBALD2 [PMID 23968587, 32406909]; UBAP2L [PMID 23968587, 32406909]; UBB [PMID 23968587, 32406909]; UBE2B [PMID 23968587, 32406909].
CTSL changes the state of UBE2C [PMID 23968587, 32406909]; UBE2D2 [PMID 23968587, 32406909]; UBE2E1 [PMID 23968587, 32406909]; UBE2E2 [PMID 23968587, 32406909]; UBE2E3 [PMID 23968587, 32406909]; UBE2H [PMID 23968587, 32406909]; UBE2N [PMID 23968587, 32406909]; UBE2S [PMID 23968587, 32406909]; UBE2V2 [PMID 23968587, 32406909]; UBE3A [PMID 23968587, 32406909]; UBE3C [PMID 23968587, 32406909]; UBE4B [PMID 23968587, 32406909]; UBL5 [PMID 23968587, 32406909]; UBN2 [PMID 23968587, 32406909]; UBR2 [PMID 23968587, 32406909]; UBR4 [PMID 23968587, 32406909]; UBR5 [PMID 23968587, 32406909]; UBXN1 [PMID 23968587, 32406909]; UBXN2A [PMID 23968587, 32406909]; UFC1 [PMID 23968587, 32406909]; UFL1 [PMID 23968587, 32406909]; UGGT1 [PMID 23968587, 32406909]; UGP2 [PMID 23968587, 32406909]; UHMK1 [PMID 23968587, 32406909]; UHRF2 [PMID 23968587, 32406909].
CTSL changes the state of ULBP1 [PMID 23968587, 32406909]; ULK1 [PMID 23968587, 32406909]; UMPS [PMID 23968587, 32406909]; UNC119B [PMID 23968587, 32406909]; UQCC2 [PMID 23968587, 32406909]; UQCC4 [PMID 23968587, 32406909]; UQCC6 [PMID 23968587, 32406909]; UQCR10 [PMID 23968587, 32406909]; UQCRB [PMID 23968587, 32406909]; UQCRC1 [PMID 23968587, 32406909]; UQCRH [PMID 23968587, 32406909]; UQCRQ [PMID 23968587, 32406909]; UROD [PMID 23968587, 32406909]; USP12 [PMID 23968587, 32406909]; USP25 [PMID 23968587, 32406909]; USP32P1 [PMID 23968587, 32406909]; USP35 [PMID 23968587, 32406909]; USP39 [PMID 23968587, 32406909]; USP4 [PMID 23968587, 32406909]; USP42 [PMID 23968587, 32406909]; USP46 [PMID 23968587, 32406909]; USP47 [PMID 23968587, 32406909]; USP48 [PMID 23968587, 32406909]; USP53 [PMID 23968587, 32406909]; USP7 [PMID 23968587, 32406909].
CTSL changes the state of USP9X [PMID 23968587, 32406909]; UTP11 [PMID 23968587, 32406909]; UTP15 [PMID 23968587, 32406909]; UVRAG [PMID 23968587, 32406909]; UXT [PMID 23968587, 32406909]; VAMP4 [PMID 23968587, 32406909]; VAPA [PMID 23968587, 32406909]; VASH2 [PMID 23968587, 32406909]; VAV2 [PMID 23968587, 32406909]; VCF2 [PMID 23968587, 32406909]; VDAC2 [PMID 23968587, 32406909]; VDAC3 [PMID 23968587, 32406909]; VEGFA [PMID 23968587, 29596344]; VIM [PMID 23968587, 32406909]; VPS13A [PMID 23968587, 32406909]; VPS13C [PMID 23968587, 32406909]; VPS13D [PMID 23968587, 32406909]; VPS29 [PMID 23968587, 32406909]; VPS41 [PMID 23968587, 32406909]; VPS53 [PMID 23968587, 32406909]; VPS54 [PMID 23968587, 32406909]; VPS8 [PMID 23968587, 32406909]; VTA1 [PMID 23968587, 32406909]; WAC [PMID 23968587, 32406909]; WAPL [PMID 23968587, 32406909].
CTSL changes the state of WASHC3 [PMID 23968587, 32406909]; WASHC4 [PMID 23968587, 32406909]; WASHC5 [PMID 23968587, 32406909]; WDFY1 [PMID 23968587, 32406909]; WDFY3 [PMID 23968587, 32406909]; WDHD1 [PMID 23968587, 32406909]; WDR11 [PMID 23968587, 32406909]; WDR44 [PMID 23968587, 32406909]; WDR5 [PMID 23968587, 32406909]; WDR54 [PMID 23968587, 32406909]; WDR62 [PMID 23968587, 32406909]; WDR70 [PMID 23968587, 32406909]; WDR75 [PMID 23968587, 32406909]; WDR89 [PMID 23968587, 32406909]; WNK1 [PMID 23968587, 32406909]; WRN [PMID 23968587, 32406909]; WWC3 [PMID 23968587, 32406909]; XBP1 [PMID 22215663, 23968587, 32406909]; XDH [PMID 23968587, 32406909]; XPO4 [PMID 23968587, 32406909]; XPOT [PMID 23968587, 32406909]; XPR1 [PMID 23968587, 32406909]; XRCC6 [PMID 23968587, 32406909]; XRN1 [PMID 23968587, 32406909]; YAP1 [PMID 23968587, 32406909].
CTSL changes the state of YBX1 [PMID 23968587, 32406909]; YDJC [PMID 23968587, 32406909]; YEATS2 [PMID 23968587, 32406909]; YEATS4 [PMID 23968587, 32406909]; YJU2 [PMID 23968587, 32406909]; YLPM1 [PMID 23968587, 32406909]; YPEL2 [PMID 23968587, 32406909]; YPEL5 [PMID 23968587, 32406909]; YTHDC1 [PMID 23968587, 32406909]; YWHAB [PMID 23968587, 32406909]; YWHAE [PMID 23968587, 32406909]; ZBTB38 [PMID 23968587, 32406909]; ZBTB49 [PMID 23968587, 32406909]; ZC3H11A [PMID 23968587, 32406909]; ZC3H12C [PMID 23968587, 32406909]; ZC3H7A [PMID 23968587, 32406909]; ZCCHC10 [PMID 23968587, 32406909]; ZCCHC14 [PMID 23968587, 32406909]; ZCCHC17 [PMID 23968587, 32406909]; ZCCHC2 [PMID 23968587, 32406909]; ZCCHC24 [PMID 23968587, 32406909]; ZCCHC7 [PMID 23968587, 32406909]; ZCRB1 [PMID 23968587, 32406909]; ZDHHC17 [PMID 23968587, 32406909]; ZEB1 [PMID 23968587, 32406909].
CTSL changes the state of ZEB2 [PMID 23968587, 32406909]; ZFAND1 [PMID 23968587, 32406909]; ZFAND2A [PMID 23968587, 32406909]; ZFAND6 [PMID 23968587, 32406909]; ZFAT [PMID 23968587, 32406909]; ZFP1 [PMID 23968587, 32406909]; ZFP36 [PMID 23968587, 32406909]; ZFP82 [PMID 23968587, 32406909]; ZFPL1 [PMID 23968587, 32406909]; ZFR [PMID 23968587, 32406909]; ZFX [PMID 23968587, 32406909]; ZFYVE16 [PMID 23968587, 32406909]; ZFYVE26 [PMID 23968587, 32406909]; ZFYVE9 [PMID 23968587, 32406909]; ZKSCAN1 [PMID 23968587, 32406909]; ZMIZ1 [PMID 23968587, 32406909]; ZMYM1 [PMID 23968587, 32406909]; ZMYM2 [PMID 23968587, 32406909]; ZMYM4 [PMID 23968587, 32406909]; ZMYND8 [PMID 23968587, 32406909]; ZNF106 [PMID 23968587, 32406909]; ZNF133 [PMID 23968587, 32406909]; ZNF136 [PMID 23968587, 32406909]; ZNF14 [PMID 23968587, 32406909]; ZNF142 [PMID 23968587, 32406909].
CTSL changes the state of ZNF160 [PMID 23968587, 32406909]; ZNF165 [PMID 23968587, 32406909]; ZNF17 [PMID 23968587, 32406909]; ZNF185 [PMID 23968587, 32406909]; ZNF217 [PMID 23968587, 32406909]; ZNF277 [PMID 23968587, 32406909]; ZNF284 [PMID 23968587, 32406909]; ZNF317 [PMID 23968587, 32406909]; ZNF318 [PMID 23968587, 32406909]; ZNF331 [PMID 23968587, 32406909]; ZNF37A [PMID 23968587, 32406909]; ZNF37BP [PMID 23968587, 32406909]; ZNF385D [PMID 23968587, 32406909]; ZNF407 [PMID 23968587, 32406909]; ZNF415 [PMID 23968587, 32406909]; ZNF426 [PMID 23968587, 32406909]; ZNF430 [PMID 23968587, 32406909]; ZNF432 [PMID 23968587, 32406909]; ZNF443 [PMID 23968587, 32406909]; ZNF45 [PMID 23968587, 32406909]; ZNF462 [PMID 23968587, 32406909]; ZNF468 [PMID 23968587, 32406909]; ZNF490 [PMID 23968587, 32406909]; ZNF507 [PMID 23968587, 32406909]; ZNF525 [PMID 23968587, 32406909].
CTSL changes the state of ZNF543 [PMID 23968587, 32406909]; ZNF558 [PMID 23968587, 32406909]; ZNF567 [PMID 23968587, 32406909]; ZNF593 [PMID 23968587, 32406909]; ZNF598 [PMID 23968587, 32406909]; ZNF605 [PMID 23968587, 32406909]; ZNF610 [PMID 23968587, 32406909]; ZNF611 [PMID 23968587, 32406909]; ZNF614 [PMID 23968587, 32406909]; ZNF615 [PMID 23968587, 32406909]; ZNF616 [PMID 23968587, 32406909]; ZNF638 [PMID 23968587, 32406909]; ZNF669 [PMID 23968587, 32406909]; ZNF684 [PMID 23968587, 32406909]; ZNF699 [PMID 23968587, 32406909]; ZNF704 [PMID 23968587, 32406909]; ZNF711 [PMID 23968587, 32406909]; ZNF721 [PMID 23968587, 32406909]; ZNF75A [PMID 23968587, 32406909]; ZNF799 [PMID 23968587, 32406909]; ZNF800 [PMID 23968587, 32406909]; ZNF845 [PMID 23968587, 32406909]; ZNF846 [PMID 23968587, 32406909]; ZNFX1 [PMID 23968587, 32406909]; ZRANB1 [PMID 23968587, 32406909].
CTSL changes the state of ZRANB2 [PMID 23968587, 32274925]; ZSWIM6 [PMID 23968587, 32406909]; ZWINT [PMID 23968587, 32406909]; ZXDC [PMID 23968587, 32406909]; ZYG11B [PMID 23968587, 32406909]; ZYX [PMID 23968587, 32406909]; ZZEF1 [PMID 23968587, 32406909]; ZZZ3 [PMID 23968587, 32406909].
CTSL controls production of arsenite(3-) [PMID 23968587].
CTSL has its expression controlled by NOG [PMID 27188386].
CTSL has its state changed by ABCC1 [PMID 12018890, 23052202, 26598702]; AGL [PMID 24700805, 24802182]; AHR [PMID 8738555, 24802182]; AQP9 [PMID 15336539, 16968895, 19100828, 23563754, 25953102, 26598702]; CSF3 [PMID 22940758, 26598702]; DEK [PMID 24802182, 28558019]; ESR1 [PMID 24802182, 31520823]; FAM66C [PMID 24802182, 34418280]; FGF21 [PMID 15902306, 24802182]; FLOT1 [PMID 22669515, 25895662]; FLOT2 [PMID 22669515, 25895662]; G3BP1 [PMID 24802182, 35945655]; GCLC [PMID 18556457, 25639782]; HNF1B [PMID 24802182, 32623698]; IGF1 [PMID 24802182, 29330302]; INS [PMID 3511099, 7956951, 8725009, 8895337, 9589670, 11162573 and 20 more]; KCND2 [PMID 24802182, 34418280]; LPL [PMID 20628023, 24802182]; MIR23B [PMID 24802182, 34418280]; NAT2 [PMID 24802182]; NR0B2 [PMID 22062806, 24802182]; NR1I2 [PMID 24204015, 24802182, 26616219]; NUPR1 [PMID 16822955, 24802182]; PKM [PMID 22574221, 24802182]; PON2 [PMID 16185677, 24802182].
CTSL has its state changed by PPARA [PMID 20404010, 24802182]; PPARG [PMID 24802182, 32623698]; RBP4 [PMID 24802182, 31228551]; RETN [PMID 14671216, 24802182]; RNASEL [PMID 24651439, 24802182]; SGK2 [PMID 24204015, 24802182]; SLC2A1 [PMID 17064664, 21265952, 23615963, 24802182, 26598702]; SLC39A8 [PMID 18556457, 25639782]; SLC5A1 [PMID 23927891, 24802182]; SLCO2B1 [PMID 19285480, 25881747]; SP1 [PMID 18556457, 25639782]; TNF [PMID 7956951, 20943792, 24802182]; YWHAZ [PMID 24802182, 35945655].
CTSL is affected by 1-chloro-2,4-dinitrobenzene [PMID 17374397]; 2,2',4,4'-Tetrabromodiphenyl ether [PMID 23146750]; 2,4,6-tribromophenol [PMID 31675489]; 2,4-diaminobutyric acid [PMID 28634653]; 3,3',5,5'-tetrabromobisphenol A [PMID 31675489]; 3-methyladenine [PMID 25639782]; 4-hydroxynon-2-enal [PMID 12419474]; 5-aza-2'-deoxycytidine [PMID 16367923, 23300844]; Arsenic Trioxide [PMID 26598702]; BKM120 [PMID 36139627]; CD437 [PMID 15059897]; CGP 52608 [PMID 28238834]; Copper [PMID 30911355]; Glucose [PMID 24802182]; Glyphosate [PMID 31295307]; L-BMAA [PMID 28634653]; N(alpha)-methyl-L-tryptophan [PMID 31054353]; N-acetyl-L-cysteine [PMID 36070022]; N-methyl-4-phenylpyridinium [PMID 16026605, 24810058]; Zinc deficiency [PMID 18316168]; albendazole [PMID 16861626]; all-trans-retinoic acid [PMID 15059897, 33167477]; aloxistatin [PMID 30910806]; amiodarone [PMID 25881747]; amodiaquine [PMID 24113242].
CTSL is affected by antimycin A [PMID 33512557]; asperphenamate; azathioprine [PMID 22623647]; bafilomycin A1 [PMID 36070022]; benzo[a]pyrene [PMID 27901495]; berberine [PMID 36070022]; beryllium sulfate [PMID 16314022]; bis(2-ethylhexyl) phthalate [PMID 31163220]; bisphenol A [PMID 27685785, 30903817, 31675489, 34585602, 37567409]; butan-1-ol [PMID 29432896]; cadmium dichloride [PMID 25639782]; chelator [PMID 30911355]; choline [PMID 17616785]; chondroitin sulfate [PMID 25833952]; cisplatin [PMID 23300844]; cobalt dichloride [PMID 19320972]; copper(II) sulfate [PMID 19549813]; cyclophosphamide [PMID 17403535]; cyclosporin A [PMID 10914799, 20106945, 21865292, 25562108, 27989131]; cytarabine [PMID 21198554]; decabromodiphenyl ether [PMID 31675489]; dicrotophos [PMID 28302478]; dorsomorphin [PMID 27188386]; doxorubicin [PMID 19001878, 25896364, 29803840]; ethanol [PMID 29432896].
CTSL is affected by eugenol [PMID 17374397]; ivermectin [PMID 16861626, 32959892]; ketoconazole [PMID 36621641]; lead(0) [PMID 28903495]; nickel atom [PMID 25583101]; nickel sulfate [PMID 16780908, 17374397]; paracetamol [PMID 26690555]; phenylmercury acetate [PMID 26272509, 27188386]; phenytoin [PMID 10914799]; phorbol 13-acetate 12-myristate [PMID 36070022]; silicon dioxide [PMID 25895662]; sodium dichromate [PMID 17685462]; sotorasib [PMID 36139627]; sulforaphane [PMID 31838189]; sunitinib [PMID 31533062]; tebufenpyrad [PMID 33512557]; teicoplanin [PMID 26953343]; tert-butyl hydroperoxide [PMID 12419474, 15336504, 18804290]; thapsigargin [PMID 25639782]; trametinib [PMID 36139627]; urethane [PMID 28818685]; valproic acid [PMID 17963808, 23179753, 23527032, 25979313, 26272509, 27188386 and 2 more].
CTSL is in a complex with RORA.